RHEA:21732: anthranilate synthase

Enzyme classification: EC 4.1.3.27, anthranilate synthase
Equation: chorismate + L-glutamine = anthranilate + pyruvate + L-glutamate + H(+)
Left side:
- chorismate [chorismate(2−)]: CHEBI:29748; formula C10H8O6, charge -2; SMILES C=C(O[C@@H]1C=C(C(=O)[O-])C=C[C@H]1O)C(=O)[O-]
- L-glutamine [L-glutamine zwitterion]: CHEBI:58359; formula C5H10N2O3, charge 0; SMILES NC(=O)CC[C@H]([NH3+])C(=O)[O-]
Right side:
- anthranilate: CHEBI:16567; formula C7H6NO2, charge -1; SMILES Nc1ccccc1C(=O)[O-]
- pyruvate: CHEBI:15361; formula C3H3O3, charge -1; SMILES CC(=O)C(=O)[O-]
- L-glutamate [L-glutamate(1−)]: CHEBI:29985; formula C5H8NO4, charge -1; SMILES [NH3+][C@@H](CCC(=O)[O-])C(=O)[O-]
- H(+) [hydron]: CHEBI:15378; formula H, charge 1; SMILES [H+]
Reaction SMILES (left to right): C=C(O[C@@H]1C=C(C(=O)[O-])C=C[C@H]1O)C(=O)[O-].NC(=O)CC[C@H]([NH3+])C(=O)[O-]>>NC1=C(C(=O)[O-])C=CC=C1.CC(=O)C(=O)[O-].[NH3+][C@@H](CCC(=O)[O-])C(=O)[O-].[H+]
Status: approved, chemically balanced.
Gene Ontology function: GO:0004049 anthranilate synthase activity
Cross-references: EcoCyc ANTHRANSYN-RXN; MetaCyc ANTHRANSYN-RXN; M-CSA M0314; KEGG R00986
Comment: Multi-step reaction: RHEA:15889 + RHEA:55676 + RHEA:55680

Enzymes curated in Swiss-Prot (134 proteins, 86 organisms):
- Arabidopsis thaliana (Mouse-ear cress): ASA1, Anthranilate synthase alpha subunit 1, chloroplastic (P32068; physiological direction right-to-left; experimental; PMID:7972519); ASA2, Anthranilate synthase alpha subunit 2, chloroplastic (P32069); ASB1, Anthranilate synthase beta subunit 1, chloroplastic (Q42565); ASB2, Anthranilate synthase beta subunit 2, chloroplastic (Q9FJM5)
- Escherichia coli (strain K12): trpE, Anthranilate synthase component 1 (P00895; experimental; PMID:4886289); trpGD, Bifunctional protein TrpGD (P00904; experimental; PMID:4567790, PMID:5333199)
- Oryza sativa subsp. japonica (Rice): ASB2, Anthranilate synthase beta subunit 2, chloroplastic (Q764B9; physiological direction left-to-right; experimental; PMID:15159631); ASB1, Anthranilate synthase beta subunit 1, chloroplastic (Q7XUS2; physiological direction left-to-right; experimental; PMID:15159631); ASA1, Anthranilate synthase alpha subunit 1, chloroplastic (Q94GF1; physiological direction left-to-right; experimental; PMID:15159631); ASA2, Anthranilate synthase alpha subunit 2, chloroplastic (Q9XJ29; physiological direction left-to-right; experimental; PMID:15159631)
- Acetivibrio thermocellus (Hungateiclostridium thermocellum) (Clostridium thermocellum): trpG, Anthranilate synthase component 2 (P14952); trpE, Anthranilate synthase component 1 (P14953)
- Acinetobacter baylyi (strain ATCC 33305 / BD413 / ADP1): trpG, Anthranilate synthase component 2 (P00902)
- Acinetobacter calcoaceticus: trpE, Anthranilate synthase component 1 (P23315)
- Aeropyrum pernix (strain ATCC 700893 / DSM 11879 / JCM 9820 / NBRC 100138 / K1): trpE, Anthranilate synthase component 1 (Q9Y8T0)
- Aquifex aeolicus (strain VF5): trpE, Anthranilate synthase component 1 (O66849)
- Archaeoglobus fulgidus (strain ATCC 49558 / DSM 4304 / JCM 9628 / NBRC 100126 / VC-16): trpE, Anthranilate synthase component 1 (O28669); trpG, Anthranilate synthase component 2 (O28670)
- Arthrobacter globiformis: trpE, Anthranilate synthase component 1 (P96556)
- Aspergillus awamori (Black koji mold): trpC, Multifunctional tryptophan biosynthesis protein (P18483)
- Aspergillus nidulans (strain FGSC A4 / ATCC 38163 / CBS 112.46 / NRRL 194 / M139) (Emericella nidulans): trpC, Multifunctional tryptophan biosynthesis protein (P06531)
- Aspergillus niger: trpC, Multifunctional tryptophan biosynthesis protein (P05328)
- Azospirillum brasilense: trpG, Anthranilate synthase component 2 (P26922); trpE(G), Anthranilate synthase (P50872)
- Bacillus caldotenax: trpE, Anthranilate synthase component 1 (P30526)
- Bacillus pumilus (Bacillus mesentericus): trpE, Anthranilate synthase component 1 (P18267)
- Bacillus subtilis (strain 168): trpE, Anthranilate synthase component 1 (P03963); pabA, Aminodeoxychorismate/anthranilate synthase component 2 (P28819)
- Buchnera aphidicola subsp. Acyrthosiphon pisum (strain APS) (Acyrthosiphon pisum symbiotic bacterium): trpE, Anthranilate synthase component 1 (Q44695); trpG, Anthranilate synthase component 2 (Q44696)
- Buchnera aphidicola subsp. Baizongia pistaciae (strain Bp): trpE, Anthranilate synthase component 1 (Q89A29); trpG, Anthranilate synthase component 2 (Q89A30)
- Buchnera aphidicola subsp. Diuraphis noxia: trpE, Anthranilate synthase component 1 (Q44697)
- Buchnera aphidicola subsp. Pemphigus spyrothecae: trpE, Anthranilate synthase component 1 (Q9ZER9)
- Buchnera aphidicola subsp. Rhopalosiphum maidis: trpE, Anthranilate synthase component 1 (Q44689)
- Buchnera aphidicola subsp. Rhopalosiphum padi: trpE, Anthranilate synthase component 1 (Q44691)
- Buchnera aphidicola subsp. Schizaphis graminum (strain Sg): trpE, Anthranilate synthase component 1 (P42387); trpG, Anthranilate synthase component 2 (P42388)
- Buchnera aphidicola subsp. Schlechtendalia chinensis: trpE, Anthranilate synthase component 1 (Q44598)
- Buchnera aphidicola subsp. Tetraneura caerulescens: trpE, Anthranilate synthase component 1 (Q9ZES2)
- Cereibacter sphaeroides (strain ATCC 17023 / DSM 158 / JCM 6121 / CCUG 31486 / LMG 2827 / NBRC 12203 / NCIMB 8253 / ATH 2.4.1.) (Rhodobacter sphaeroides): trpE, Anthranilate synthase component 1 (P95646)
- Citrobacter freundii: trpE, Anthranilate synthase component 1 (P00896)
- Cochliobolus heterostrophus (Southern corn leaf blight fungus) (Bipolaris maydis): TRP1, Multifunctional tryptophan biosynthesis protein (Q92411)
- Corynebacterium glutamicum (strain ATCC 13032 / DSM 20300 / JCM 1318 / BCRC 11384 / CCUG 27702 / LMG 3730 / NBRC 12168 / NCIMB 10025 / NRRL B-2784 / 534): trpE, Anthranilate synthase component 1 (P06557); trpG, Anthranilate synthase component 2 (P06558)
- Cryptococcus deneoformans (strain B-3501A) (Cryptococcus neoformans var. neoformans serotype D): TRP1, Multifunctional tryptophan biosynthesis protein (P0CN87)
- Cryptococcus deneoformans (strain JEC21 / ATCC MYA-565) (Cryptococcus neoformans var. neoformans serotype D): TRP1, Multifunctional tryptophan biosynthesis protein (P0CN86)
- Cryptococcus neoformans (strain H99 / ATCC 208821 / CBS 10515 / FGSC 9487) (Cryptococcus neoformans var. grubii serotype A): TRP1, Multifunctional tryptophan biosynthesis protein (P27710)
- Cyanidium caldarium (Red alga): trpG, Anthranilate synthase component 2 (O19914)
- Cyanophora paradoxa: trpG, Anthranilate synthase component 2 (P48261)
- Geobacillus stearothermophilus (Bacillus stearothermophilus): trpE, Anthranilate synthase component 1 (Q9X6J4)
- Haemophilus influenzae (strain ATCC 51907 / DSM 11121 / KW20 / Rd): trpE, Anthranilate synthase component 1 (P43761); HI_1171, Putative anthranilate synthase component II (P44339); trpG, Anthranilate synthase component 2 (P71381)
- Haloarcula marismortui (strain ATCC 43049 / DSM 3752 / JCM 8966 / VKM B-1809) (Halobacterium marismortui): trpE2, Anthranilate synthase component 1 2 (Q5V213); trpG1, Anthranilate synthase component II (Q5V214); trpE1, Anthranilate synthase component 1 1 (Q5V448); trpE3, Anthranilate synthase component 1 3 (Q5V631); trpG2, Anthranilate synthase component II (Q5V632)
- Halobacterium salinarum (strain ATCC 700922 / JCM 11081 / NRC-1) (Halobacterium halobium): trpE1, Anthranilate synthase component 1 1 (Q9HPG5); trpG, Anthranilate synthase component 2 (Q9HPG6); trpE2, Anthranilate synthase component 1 2 (Q9HS66)
- Haloferax volcanii (strain ATCC 29605 / DSM 3757 / JCM 8879 / NBRC 14742 / NCIMB 2012 / VKM B-1768 / DS2) (Halobacterium volcanii): trpG, Anthranilate synthase component 2 (P33974); trpE, Anthranilate synthase component 1 (P33975)
- Helicobacter pylori (strain ATCC 700392 / 26695) (Campylobacter pylori): trpG, Anthranilate synthase component 2 (O25868); trpE, Anthranilate synthase component 1 (O25869)
- Helicobacter pylori (strain J99 / ATCC 700824) (Campylobacter pylori J99): trpE, Anthranilate synthase component 1 (Q9ZJU5); trpG, Anthranilate synthase component 2 (Q9ZJU6)
- Lactococcus lactis subsp. lactis (strain IL1403) (Streptococcus lactis): trpE, Anthranilate synthase component 1 (Q02001); trpG, Anthranilate synthase component 2 (Q02003)
- Leptospira biflexa: trpG, Anthranilate synthase component 2 (P20441); trpE, Anthranilate synthase component 1 (P20463)
- Methanocaldococcus jannaschii (strain ATCC 43067 / DSM 2661 / JAL-1 / JCM 10045 / NBRC 100440) (Methanococcus jannaschii): trpG, Anthranilate synthase component 2 (Q57690); trpE, Anthranilate synthase component 1 (Q58475)
- Methanothermobacter marburgensis (strain ATCC BAA-927 / DSM 2133 / JCM 14651 / NBRC 100331 / OCM 82 / Marburg) (Methanobacterium thermoautotrophicum): trpG, Anthranilate synthase component 2 (P26923); trpE, Anthranilate synthase component 1 (P26940)
- Methanothermobacter thermautotrophicus (strain ATCC 29096 / DSM 1053 / JCM 10044 / NBRC 100330 / Delta H) (Methanobacterium thermoautotrophicum): trpE, Anthranilate synthase component 1 (O27692); trpG, Anthranilate synthase component 2 (O27693)
- Mycobacterium bovis (strain ATCC BAA-935 / AF2122/97): trpE, Anthranilate synthase component 1 (P67002)
- Mycobacterium leprae (strain TN): trpE, Anthranilate synthase component 1 (Q9X7C5)
- Mycobacterium tuberculosis (strain ATCC 25618 / H37Rv): trpE, Anthranilate synthase component 1 (P9WFX3); trpG, Anthranilate synthase component 2 (P9WN35)
- Mycobacterium tuberculosis (strain CDC 1551 / Oshkosh): trpE, Anthranilate synthase component 1 (P9WFX2); trpG, Anthranilate synthase component 2 (P9WN34)
- Mycolicibacterium smegmatis (strain ATCC 700084 / mc(2)155) (Mycobacterium smegmatis): trpE, Anthranilate synthase component 1 (A0QX93)
- Neisseria gonorrhoeae: trpE, Anthranilate synthase component 1 (Q9WW00)
- Neisseria gonorrhoeae (strain ATCC 700825 / FA 1090): trpE, Anthranilate synthase component 1 (Q5F8B4)
- Neisseria meningitidis serogroup A / serotype 4A (strain DSM 15465 / Z2491): trpE, Anthranilate synthase component 1 (Q9XAZ0)
- Neisseria meningitidis serogroup B (strain ATCC BAA-335 / MC58): trpE, Anthranilate synthase component 1 (P56995)
- Neisseria meningitidis serogroup C / serotype 2a (strain ATCC 700532 / DSM 15464 / FAM18): trpE, Anthranilate synthase component 1 (Q9S358)
- Neurospora crassa (strain ATCC 24698 / 74-OR23-1A / CBS 708.71 / DSM 1257 / FGSC 987): trp-1, Multifunctional tryptophan biosynthesis protein (P00908)
- Oryza sativa subsp. indica (Rice): ASA1, Anthranilate synthase alpha subunit 1, chloroplastic (A2XNK3)
- Penicillium chrysogenum (Penicillium notatum): trpC, Multifunctional tryptophan biosynthesis protein (P24773)
- Phanerodontia chrysosporium (White-rot fungus) (Sporotrichum pruinosum): TRPC, Multifunctional tryptophan biosynthesis protein (P25170)
- Phycomyces blakesleeanus: trp1, Multifunctional tryptophan biosynthesis protein (P20409)
- Pichia angusta (Yeast) (Hansenula polymorpha): Multifunctional tryptophan biosynthesis protein (P09575)
- Porphyra purpurea (Red seaweed) (Ulva purpurea): trpG, Anthranilate synthase component 2 (P51362)
- Pseudomonas aeruginosa (strain ATCC 15692 / DSM 22644 / CIP 104116 / JCM 14847 / LMG 12228 / 1C / PRS 101 / PAO1): phnA, Anthranilate synthase component 1, pyocyanine specific (P09785; curator inference; PMID:2153661); phnB, Anthranilate synthase component 2, pyocyanine specific (P09786; curator inference; PMID:2153661); trpG, Anthranilate synthase component 2 (P20576); trpE, Anthranilate synthase component 1 (P20580)
- Pseudomonas chlororaphis (Pseudomonas aureofaciens): phzB, Anthranilate synthase, phenazine specific (Q51519)
- Pseudomonas fluorescens: phzE, Anthranilate synthase, phenazine specific (Q51791)
- Pseudomonas putida (Arthrobacter siderocapsulatus): trpG, Anthranilate synthase component 2 (P00901); trpE, Anthranilate synthase component 1 (P20579)
- Pseudomonas savastanoi (Pseudomonas syringae pv. savastanoi): trpE, Anthranilate synthase component 1 (P21689)
- Pyropia yezoensis (Susabi-nori) (Porphyra yezoensis): trpG, Anthranilate synthase component 2 (Q1XDC5)
- Rhizobium meliloti (strain 1021) (Ensifer meliloti) (Sinorhizobium meliloti): trpE(G), Anthranilate synthase (P15395)
- Saccharolobus solfataricus (strain ATCC 35092 / DSM 1617 / JCM 11322 / P2) (Sulfolobus solfataricus): trpE, Anthranilate synthase component 1 (Q06128); trpG, Anthranilate synthase component 2 (Q06129)
- Saccharomyces cerevisiae (strain ATCC 204508 / S288c) (Baker's yeast): TRP2, Anthranilate synthase component 1 (P00899); TRP3, Multifunctional tryptophan biosynthesis protein (P00937)
- Salmonella typhimurium (strain LT2 / SGSC1412 / ATCC 700720): trpE, Anthranilate synthase component 1 (P00898); trpGD, Bifunctional protein TrpGD (P00905)
- Schizosaccharomyces pombe (strain 972 / ATCC 24843) (Fission yeast): trp3, Probable anthranilate synthase component 1 (O94582); trp1, Multifunctional tryptophan biosynthesis protein (Q92370)
- Serratia marcescens: trpE, Anthranilate synthase component 1 (P00897); trpG, Anthranilate synthase component 2 (P00900)
- Shigella dysenteriae: trpG-TRPD, Anthranilate synthase component II (P00906)
- Spirochaeta aurantia: trpE, Anthranilate synthase component 1 (P21690)
- Streptomyces coelicolor (strain ATCC BAA-471 / A3(2) / M145): trpE, Anthranilate synthase component 1 (Q9Z4W7)
- Synechocystis sp. (strain ATCC 27184 / PCC 6803 / Kazusa): trpE, Anthranilate synthase component 1 (P20170); trpE2, Anthranilate synthase component I-like protein (P74130)
- Thermococcus kodakarensis (strain ATCC BAA-918 / JCM 12380 / KOD1) (Pyrococcus kodakaraensis (strain KOD1)): trpG, Anthranilate synthase component 2 (Q9YGB2); trpE, Anthranilate synthase component 1 (Q9YGB3)
- Thermotoga maritima (strain ATCC 43589 / DSM 3109 / JCM 10099 / NBRC 100826 / MSB8): trpE, Anthranilate synthase component 1 (Q08653); trpGD, Bifunctional protein TrpGD (Q08654)
- Thermus thermophilus (strain ATCC 27634 / DSM 579 / HB8): trpE, Anthranilate synthase component 1 (P05378); trpG, Anthranilate synthase component 2 (P05379)
- Vibrio cholerae serotype O1 (strain ATCC 39315 / El Tor Inaba N16961): trpE, Anthranilate synthase component 1 (Q9KST2); trpG, Anthranilate synthase component 2 (Q9KST3)
- Vibrio parahaemolyticus serotype O3:K6 (strain RIMD 2210633): trpE, Anthranilate synthase component 1 (P22099); trpG, Anthranilate synthase component 2 (P22101)
- Yersinia pestis: trpG, Anthranilate synthase component 2 (Q8ZEG6)

Literature: PMID:4886289, PMID:4886290, PMID:4878701, PMID:11371633, PMID:5333199, PMID:8234345
